Cellular response: APCs and T-lymphocytes
Phage Display-Based Nanotechnology Applications in Cancer Immunotherapy. Martina Goracci, et al. Molecules. 2020 Feb;25(4):843. PMC7071019, F2

Cellular response: APCs and T-lymphocytes. TAA-displaying phages are processed inside an APC via the endosome-lysosome pathway. The TAA is exposed on the APC surface complexed with MHC molecules. Naïve T lymphocytes carrying a TAA-specific TCR are activated by interaction with the TAA-MHC complex: binding to MHC class II leads to activation of CD4+ T lymphocytes and differentiation in Th cells, while binding to MHC class I leads to activation of CD8+ T lymphocytes and differentiation in CTLs. Both types of effector T cells release chemokines and cytokines to mount an immune response against the TAA. Abbreviations: APC, antigen-presenting cell; TAA, tumor-associated antigen; MHC, major histocompatibility complex; TCR, T-cell receptor; Th, T helper; CTL, cytotoxic T lymphocyte; IL-2, interleukin 2; IFN-γ, interferon γ; TNF-α, tumor necrosis factor α.

Automatic matches of the figure's words to Homo sapiens gene names (unchecked): APC, TH, CD4
